# Ibutilide
KEGG compound C07753

## Properties
- Formula: C20H36N2O3S
- Exact mass: 384.2447
- Mol weight: 384.58

## Comment
- Same as: D08060

## Cross-references
- CAS: 122647-31-8
- PubChem: 9955
- NIKKAJI: J362.100F
